Phospholipid metabolism in Methylobacillus flagellatus (strain ATCC 51484 / DSM 6875 / VKM B-1610 / KT)

Class: Lipid metabolism

Member: Phosphate acyltransferase, gene plsX (Mfla_1508), UniProt Q1H161, EC 2.3.1.274
  a fatty acyl-[ACP] + phosphate = an acyl phosphate + holo-[ACP] [RHEA:42292]
  Location: Cytoplasm
  Evidence for the pathway: by sequence model
Member: Glycerol-3-phosphate acyltransferase, gene plsY (Mfla_2327), UniProt Q1GYU3, EC 2.3.1.275
  an acyl phosphate + sn-glycerol 3-phosphate = a 1-acyl-sn-glycero-3-phosphate + phosphate [RHEA:34075]
  Location: Cell inner membrane; Multi-pass membrane protein
  Function: Catalyzes the transfer of an acyl group from acyl-phosphate (acyl-PO(4)) to glycerol-3-phosphate (G3P) to form lysophosphatidic acid (LPA). This enzyme utilizes acyl-phosphate as fatty acyl donor, but not acyl-CoA or acyl-ACP.
  Evidence for the pathway: by sequence model
